Pathway: NAD(+) biosynthesis
Organism: Aspergillus fumigatus (strain CBS 144.89 / FGSC A1163 / CEA10) (Neosartorya fumigata)

Class: Cofactor biosynthesis

Sub-pathway: quinolinate from L-kynurenine
Step 1 of 3: Kynurenine 3-monooxygenase, gene bna4, UniProt B0Y7C3, EC 1.14.13.9
  L-kynurenine + NADPH + O2 + H(+) = 3-hydroxy-L-kynurenine + NADP(+) + H2O [RHEA:20545]
  Cofactors: FAD
  Location: Mitochondrion outer membrane
  Evidence for the pathway: by sequence model
Step 2 of 3: Kynureninase 1, gene bna5-1, UniProt B0XS72, EC 3.7.1.3
  L-kynurenine + H2O = anthranilate + L-alanine + H(+) [RHEA:16813]
  3-hydroxy-L-kynurenine + H2O = 3-hydroxyanthranilate + L-alanine + H(+) [RHEA:25143]
  Cofactors: pyridoxal 5'-phosphate
  Location: Cytoplasm
  Function: Catalyzes the cleavage of L-kynurenine (L-Kyn) and L-3-hydroxykynurenine (L-3OHKyn) into anthranilic acid (AA) and 3-hydroxyanthranilic acid (3-OHAA), respectively.
  Evidence for the pathway: by sequence model
Step 2 of 3: Kynureninase 2, gene bna5-2, UniProt B0Y6H2, EC 3.7.1.3
  L-kynurenine + H2O = anthranilate + L-alanine + H(+) [RHEA:16813]
  3-hydroxy-L-kynurenine + H2O = 3-hydroxyanthranilate + L-alanine + H(+) [RHEA:25143]
  Cofactors: pyridoxal 5'-phosphate
  Location: Cytoplasm
  Evidence for the pathway: by sequence model
Step 3 of 3: 3-hydroxyanthranilate 3,4-dioxygenase 1, gene bna1-1, UniProt B0Y9Z9, EC 1.13.11.6
  3-hydroxyanthranilate + O2 = (2Z,4Z)-2-amino-3-carboxymuconate 6-semialdehyde [RHEA:17953]
  Cofactors: Fe(2+)
  Location: Cytoplasm
  Function: Catalyzes the oxidative ring opening of 3-hydroxyanthranilate to 2-amino-3-carboxymuconate semialdehyde, which spontaneously cyclizes to quinolinate.
  Evidence for the pathway: by sequence model
Step 3 of 3: 3-hydroxyanthranilate 3,4-dioxygenase 2, gene bna1-2, UniProt B0XVP0, EC 1.13.11.6
  3-hydroxyanthranilate + O2 = (2Z,4Z)-2-amino-3-carboxymuconate 6-semialdehyde [RHEA:17953]
  Cofactors: Fe(2+)
  Location: Cytoplasm
  Function: Catalyzes the oxidative ring opening of 3-hydroxyanthranilate to 2-amino-3-carboxymuconate semialdehyde, which spontaneously cyclizes to quinolinate.
  Evidence for the pathway: by sequence model
